WWP2: pathway-derived functional interactions
Reactome functional interaction network. Organism: Homo sapiens.

WWP2 acts on [catalysis, shared input] RPS27A, UBA52, UBB, UBC.
WWP2 acts on [catalysis] PTEN.
WWP2 is acted on by [expression control] ATF3, ELF1, USF1, USF2.
WWP2 is functionally linked, without direction, to [same complex, shared input] NOTCH3.